Organism: Clostridium phytofermentans ISDg
Source: RegPrecise 3
Regulator type: RNA regulatory element
Size: 1 genes in 1 operons
Method: comparative genomics reconstruction; positions are relative to the first gene's start codon

Regulated operons:
- alaS. Element: AAAAGGCAAGGAAGA... at -307 (score 100.8). Genes: alaS: Alanyl-tRNA synthetase (EC 6.1.1.7).

Regulon: T-box(Ala) regulon
Biological process: Amino acid metabolism
Effector: Ala-tRNA
Regulator family: RF00230
Regulog: T-box(Ala) - Clostridiaceae
